# Several other tissues
Organism: Homo sapiens
Source: UniProt tissue, tissue

Members (4):
- APOBEC3B, CXCL12, RHOD, UNC119